L-threonine biosynthesis in Brucella canis (strain ATCC 23365 / NCTC 10854 / RM-666)

Class: Amino-acid biosynthesis

Sub-pathway: L-threonine from L-aspartate
Step 4 of 5: Homoserine kinase, gene thrB (BCAN_A0483), UniProt A9M8Z9, EC 2.7.1.39
  L-homoserine + ATP = O-phospho-L-homoserine + ADP + H(+) [RHEA:13985]
  Evidence for the pathway: by sequence model
